lipopolysaccharide, Escherichia coli O111 B4 (part 12 of 12)
Mus musculus, Comparative Toxicogenomics Database, MeSH C440499

- Plant Extracts inhibits the reaction [lipopolysaccharide, Escherichia coli O111 B4 results in increased positive regulation of p38MAPK cascade], in Microglia, Cell Line (PMID 28984087)
- lipopolysaccharide, Escherichia coli O111 B4 affects positive regulation of prostaglandin biosynthetic process, in Macrophages, Cell Line (PMID 23597450)
- [prunetin results in decreased expression of PTGS2 mRNA] inhibits the reaction [lipopolysaccharide, Escherichia coli O111 B4 affects positive regulation of prostaglandin biosynthetic process], in Macrophages, Cell Line (PMID 23597450)
- alpha-chaconine inhibits the reaction [lipopolysaccharide, Escherichia coli O111 B4 results in increased positive regulation of prostaglandin secretion], in Macrophages, Cell Line (PMID 25913072)
- lipopolysaccharide, Escherichia coli O111 B4 results in increased positive regulation of prostaglandin secretion, in Macrophages, Cell Line (PMID 25913072)
- N-(2-cyclohexyloxy-4-nitrophenyl)methanesulfonamide inhibits the reaction [lipopolysaccharide, Escherichia coli O111 B4 results in increased positive regulation of prostaglandin secretion], in Macrophages, Cell Line (PMID 25913072)
- lipopolysaccharide, Escherichia coli O111 B4 results in increased positive regulation of protein import into nucleus, in Microglia, Cell Line (PMID 28984087)
- Plant Extracts inhibits the reaction [lipopolysaccharide, Escherichia coli O111 B4 results in increased positive regulation of protein import into nucleus], in Microglia, Cell Line (PMID 28984087)
- [lipopolysaccharide, Escherichia coli O111 B4 co-treated with Okadaic Acid co-treated with Fingolimod Hydrochloride co-treated with Memantine] results in increased positive regulation of protein serine/threonine phosphatase activity, in Microglia, Cell Line, Transformed (PMID 33069748)
- lipopolysaccharide, Escherichia coli O111 B4 results in increased positive regulation of reactive oxygen species biosynthetic process, in RAW 264.7 Cells (PMID 28606428)
- lipopolysaccharide, Escherichia coli O111 B4 results in increased positive regulation of reactive oxygen species biosynthetic process, in Microglia, Cell Line (PMID 28984087)
- Plant Extracts inhibits the reaction [lipopolysaccharide, Escherichia coli O111 B4 results in increased positive regulation of reactive oxygen species biosynthetic process], in Microglia, Cell Line (PMID 28984087)
- lipopolysaccharide, Escherichia coli O111 B4 results in increased positive regulation of superoxide anion generation, in Foot, Skin (PMID 25980587)
- vinpocetine inhibits the reaction [lipopolysaccharide, Escherichia coli O111 B4 results in increased positive regulation of superoxide anion generation], in Foot, Skin (PMID 25980587)
- lipopolysaccharide, Escherichia coli O111 B4 results in decreased positive regulation of superoxide dismutase activity, in Lung (PMID 26213241)
- lipopolysaccharide, Escherichia coli O111 B4 results in decreased positive regulation of superoxide dismutase activity, in Adrenal Glands (PMID 27052214)
- Resveratrol inhibits the reaction [lipopolysaccharide, Escherichia coli O111 B4 results in decreased positive regulation of superoxide dismutase activity], in Adrenal Glands (PMID 27052214)
- wogonin inhibits the reaction [lipopolysaccharide, Escherichia coli O111 B4 results in decreased positive regulation of superoxide dismutase activity], in Lung (PMID 26213241)
- lipopolysaccharide, Escherichia coli O111 B4 results in decreased positive regulation of thyroid hormone generation, in Plasma (PMID 26298005)
- Methylthiouracil inhibits the reaction [lipopolysaccharide, Escherichia coli O111 B4 results in decreased positive regulation of thyroid hormone generation], in Plasma (PMID 26298005)
- [Galactose co-treated with lipopolysaccharide, Escherichia coli O111 B4] affects positive regulation of tumor necrosis factor production, in Serum (PMID 23535186)
- lipopolysaccharide, Escherichia coli O111 B4 affects positive regulation of tumor necrosis factor production, in Macrophages, Cell Line (PMID 23597450)
- lipopolysaccharide, Escherichia coli O111 B4 affects positive regulation of tumor necrosis factor production, in Serum (PMID 23597450)
- prunetin inhibits the reaction [lipopolysaccharide, Escherichia coli O111 B4 affects positive regulation of tumor necrosis factor production], in Macrophages, Cell Line (PMID 23597450)
- prunetin inhibits the reaction [lipopolysaccharide, Escherichia coli O111 B4 affects positive regulation of tumor necrosis factor production], in Serum (PMID 23597450)
- scoparone inhibits the reaction [[Galactose co-treated with lipopolysaccharide, Escherichia coli O111 B4] affects positive regulation of tumor necrosis factor production], in Serum (PMID 23535186)
- lipopolysaccharide, Escherichia coli O111 B4 results in increased positive regulation of vascular permeability, in Peritoneal Cavity (PMID 26298005)
- Methylthiouracil inhibits the reaction [lipopolysaccharide, Escherichia coli O111 B4 results in increased positive regulation of vascular permeability], in Peritoneal Cavity (PMID 26298005)
- alpha,beta-methyleneadenosine 5'-diphosphate inhibits the reaction [nimesulide inhibits the reaction [lipopolysaccharide, Escherichia coli O111 B4 results in increased prostaglandin biosynthetic process]], in Monocytes, Cell Line (PMID 27188793)
- Genistein analog inhibits the reaction [lipopolysaccharide, Escherichia coli O111 B4 results in increased prostaglandin biosynthetic process], in Macrophages, Cell Line, Tumor (PMID 25447760)
- lipopolysaccharide, Escherichia coli O111 B4 results in increased prostaglandin biosynthetic process, in Macrophages, Cell Line, Tumor (PMID 25447760)
- lipopolysaccharide, Escherichia coli O111 B4 results in increased prostaglandin biosynthetic process, in RAW 264.7 Cells (PMID 23353651, 27474068)
- lipopolysaccharide, Escherichia coli O111 B4 results in increased prostaglandin biosynthetic process, in Monocytes, Cell Line (PMID 27188793)
- mangiferin analog inhibits the reaction [lipopolysaccharide, Escherichia coli O111 B4 results in increased prostaglandin biosynthetic process], in RAW 264.7 Cells (PMID 27474068)
- nimesulide inhibits the reaction [lipopolysaccharide, Escherichia coli O111 B4 results in increased prostaglandin biosynthetic process], in Monocytes, Cell Line (PMID 27188793)
- Quercetin inhibits the reaction [lipopolysaccharide, Escherichia coli O111 B4 results in increased prostaglandin biosynthetic process], in RAW 264.7 Cells (PMID 23353651)
- TOLLIP protein affects the reaction [Quercetin inhibits the reaction [lipopolysaccharide, Escherichia coli O111 B4 results in increased prostaglandin biosynthetic process]], in RAW 264.7 Cells (PMID 23353651)
- ZM 241385 inhibits the reaction [nimesulide inhibits the reaction [lipopolysaccharide, Escherichia coli O111 B4 results in increased prostaglandin biosynthetic process]], in Monocytes, Cell Line (PMID 27188793)
- cirsilineol inhibits the reaction [[lipopolysaccharide, Escherichia coli O111 B4 results in increased prostaglandin metabolic process] which results in increased abundance of Dinoprostone], in Lung (PMID 33949057)
- lipopolysaccharide, Escherichia coli O111 B4 results in increased prostaglandin metabolic process, in Lung (PMID 33949057)
- [lipopolysaccharide, Escherichia coli O111 B4 results in increased prostaglandin metabolic process] which results in increased abundance of Dinoprostone, in Lung (PMID 33949057)
- [3,4-di-O-caffeoylquinic acid co-treated with 3,5-dicaffeoylquinic acid co-treated with 4,5-dicaffeoyl quinic acid] inhibits the reaction [[lipopolysaccharide, Escherichia coli O111 B4 results in increased prostaglandin secretion] which results in increased secretion of Dinoprostone], in RAW 264.7 Cells (PMID 30654100)
- lipopolysaccharide, Escherichia coli O111 B4 affects prostaglandin secretion, in RAW 264.7 Cells (PMID 32677756)
- [lipopolysaccharide, Escherichia coli O111 B4 affects prostaglandin secretion] which results in increased secretion of Dinoprostone, in RAW 264.7 Cells (PMID 32677756)
- lipopolysaccharide, Escherichia coli O111 B4 results in increased prostaglandin secretion, in RAW 264.7 Cells (PMID 30654100)
- [lipopolysaccharide, Escherichia coli O111 B4 results in increased prostaglandin secretion] which results in increased secretion of Dinoprostone, in RAW 264.7 Cells (PMID 30654100)
- pipoxolan inhibits the reaction [[lipopolysaccharide, Escherichia coli O111 B4 affects prostaglandin secretion] which results in increased secretion of Dinoprostone], in RAW 264.7 Cells (PMID 32677756)
- Chloroquine inhibits the reaction [[lipopolysaccharide, Escherichia coli O111 B4 results in increased protein-containing complex localization] which affects the localization of TLR4 protein], in RAW 264.7 Cells (PMID 22341560)
- lipopolysaccharide, Escherichia coli O111 B4 results in increased protein-containing complex localization, in RAW 264.7 Cells (PMID 22341560)
- [lipopolysaccharide, Escherichia coli O111 B4 results in increased protein-containing complex localization] which affects the localization of TLR4 protein, in RAW 264.7 Cells (PMID 22341560)
- lipopolysaccharide, Escherichia coli O111 B4 affects protein export from nucleus, in RAW 264.7 Cells (PMID 32677756)
- [lipopolysaccharide, Escherichia coli O111 B4 affects protein export from nucleus] which results in increased export of NFE2L2 protein, in RAW 264.7 Cells (PMID 32677756)
- pipoxolan inhibits the reaction [[lipopolysaccharide, Escherichia coli O111 B4 affects protein export from nucleus] which results in increased export of NFE2L2 protein], in RAW 264.7 Cells (PMID 32677756)
- lipopolysaccharide, Escherichia coli O111 B4 affects protein import into nucleus, in RAW 264.7 Cells (PMID 31812773)
- lipopolysaccharide, Escherichia coli O111 B4 affects protein import into nucleus, in RAW 264.7 Cells, Cytoplasm (PMID 32677756)
- lipopolysaccharide, Escherichia coli O111 B4 affects protein import into nucleus, in Microglia, Cell Line, Transformed, Cell Nucleus (PMID 34516974)
- [lipopolysaccharide, Escherichia coli O111 B4 affects protein import into nucleus] which results in increased import of RELA protein, in RAW 264.7 Cells (PMID 31812773)
- [lipopolysaccharide, Escherichia coli O111 B4 affects protein import into nucleus] which results in increased import of RELA protein, in Microglia, Cell Line, Transformed, Cell Nucleus (PMID 34516974)
- [lipopolysaccharide, Escherichia coli O111 B4 affects protein import into nucleus] which results in increased transport of FOS protein, in RAW 264.7 Cells, Cytoplasm (PMID 32677756)
- [lipopolysaccharide, Escherichia coli O111 B4 affects protein import into nucleus] which results in increased transport of JUN protein, in RAW 264.7 Cells, Cytoplasm (PMID 32677756)
- [lipopolysaccharide, Escherichia coli O111 B4 affects protein import into nucleus] which results in increased transport of NFKBIA protein, in RAW 264.7 Cells, Cytoplasm (PMID 32677756)
- [lipopolysaccharide, Escherichia coli O111 B4 affects protein import into nucleus] which results in increased transport of RELA protein, in RAW 264.7 Cells, Cytoplasm (PMID 32677756)
- pipoxolan inhibits the reaction [[lipopolysaccharide, Escherichia coli O111 B4 affects protein import into nucleus] which results in increased transport of FOS protein], in RAW 264.7 Cells, Cytoplasm (PMID 32677756)
- pipoxolan inhibits the reaction [[lipopolysaccharide, Escherichia coli O111 B4 affects protein import into nucleus] which results in increased transport of JUN protein], in RAW 264.7 Cells, Cytoplasm (PMID 32677756)
- pipoxolan inhibits the reaction [[lipopolysaccharide, Escherichia coli O111 B4 affects protein import into nucleus] which results in increased transport of NFKBIA protein], in RAW 264.7 Cells, Cytoplasm (PMID 32677756)
- pipoxolan inhibits the reaction [[lipopolysaccharide, Escherichia coli O111 B4 affects protein import into nucleus] which results in increased transport of RELA protein], in RAW 264.7 Cells, Cytoplasm (PMID 32677756)
- Verteporfin inhibits the reaction [[lipopolysaccharide, Escherichia coli O111 B4 affects protein import into nucleus] which results in increased import of RELA protein], in RAW 264.7 Cells (PMID 31812773)
- (+)-JQ1 compound inhibits the reaction [lipopolysaccharide, Escherichia coli O111 B4 results in increased protein localization to nucleus], in Macrophages, Cell Line (PMID 24799421)
- lipopolysaccharide, Escherichia coli O111 B4 results in increased protein localization to nucleus, in Macrophages, Cell Line (PMID 24799421)
- dimethylglycine inhibits the reaction [lipopolysaccharide, Escherichia coli O111 B4 results in increased protein oxidation], in Liver, Mitochondria (PMID 27171376)
- lipopolysaccharide, Escherichia coli O111 B4 results in increased protein oxidation, in Liver, Mitochondria (PMID 27171376)
- lipopolysaccharide, Escherichia coli O111 B4 affects reactive nitrogen species metabolic process, in Liver (PMID 32590029)
- lipopolysaccharide, Escherichia coli O111 B4 results in increased reactive nitrogen species metabolic process, in Adrenal Glands (PMID 27052214)
- [lipopolysaccharide, Escherichia coli O111 B4 results in increased reactive nitrogen species metabolic process] which results in increased abundance of Peroxynitrous Acid, in Adrenal Glands (PMID 27052214)
- Resveratrol inhibits the reaction [lipopolysaccharide, Escherichia coli O111 B4 results in increased reactive nitrogen species metabolic process], in Adrenal Glands (PMID 27052214)
- Resveratrol inhibits the reaction [[lipopolysaccharide, Escherichia coli O111 B4 results in increased reactive nitrogen species metabolic process] which results in increased abundance of Peroxynitrous Acid], in Adrenal Glands (PMID 27052214)
- Dextromethorphan inhibits the reaction [lipopolysaccharide, Escherichia coli O111 B4 results in increased reactive oxygen species biosynthetic process], in Kupffer Cells, Cells, Cultured (PMID 30822415)
- dimethylglycine inhibits the reaction [lipopolysaccharide, Escherichia coli O111 B4 results in increased reactive oxygen species biosynthetic process], in Liver, Mitochondria (PMID 27171376)
- lipopolysaccharide, Escherichia coli O111 B4 results in increased reactive oxygen species biosynthetic process, in Macrophages, Cell Line (PMID 26549477)
- lipopolysaccharide, Escherichia coli O111 B4 results in increased reactive oxygen species biosynthetic process, in Kupffer Cells, Cells, Cultured (PMID 30822415)
- lipopolysaccharide, Escherichia coli O111 B4 results in increased reactive oxygen species biosynthetic process, in Liver, Mitochondria (PMID 27171376)
- phenylhydrazine analog inhibits the reaction [lipopolysaccharide, Escherichia coli O111 B4 results in increased reactive oxygen species biosynthetic process], in Macrophages, Cell Line (PMID 26549477)
- biochanin A inhibits the reaction [[lipopolysaccharide, Escherichia coli O111 B4 results in increased reactive oxygen species metabolic process] which results in increased abundance of Reactive Oxygen Species], in RAW 264.7 Cells (PMID 38764152)
- cariporide inhibits the reaction [lipopolysaccharide, Escherichia coli O111 B4 results in increased reactive oxygen species metabolic process], in Microglia, Cell Line, Transformed (PMID 24070585)
- cariporide inhibits the reaction [lipopolysaccharide, Escherichia coli O111 B4 results in increased reactive oxygen species metabolic process], in Microglia, Cells, Cultured (PMID 24070585)
- Curcumin inhibits the reaction [[[Ovalbumin co-treated with lipopolysaccharide, Escherichia coli O111 B4] affects reactive oxygen species metabolic process] which results in increased abundance of Reactive Oxygen Species], in Lung (PMID 34998855)
- [Dexamethasone co-treated with Curcumin] inhibits the reaction [[[Ovalbumin co-treated with lipopolysaccharide, Escherichia coli O111 B4] affects reactive oxygen species metabolic process] which results in increased abundance of Reactive Oxygen Species], in Lung (PMID 34998855)
- Dexamethasone inhibits the reaction [[[Ovalbumin co-treated with lipopolysaccharide, Escherichia coli O111 B4] affects reactive oxygen species metabolic process] which results in increased abundance of Reactive Oxygen Species], in Lung (PMID 34998855)
- diallyl disulfide inhibits the reaction [[lipopolysaccharide, Escherichia coli O111 B4 affects reactive oxygen species metabolic process] which results in increased abundance of Reactive Oxygen Species], in RAW 264.7 Cells (PMID 34896185)
- lipopolysaccharide, Escherichia coli O111 B4 affects reactive oxygen species metabolic process, in RAW 264.7 Cells (PMID 34896185)
- lipopolysaccharide, Escherichia coli O111 B4 affects reactive oxygen species metabolic process, in Microglia, Cell Line, Transformed (PMID 34624533)
- lipopolysaccharide, Escherichia coli O111 B4 affects reactive oxygen species metabolic process, in RAW 264.7 Cells, Intracellular Space (PMID 36577154)
- [lipopolysaccharide, Escherichia coli O111 B4 affects reactive oxygen species metabolic process] which results in increased abundance of Reactive Oxygen Species, in RAW 264.7 Cells (PMID 34896185)
- [lipopolysaccharide, Escherichia coli O111 B4 affects reactive oxygen species metabolic process] which results in increased abundance of Reactive Oxygen Species, in Microglia, Cell Line, Transformed (PMID 34624533)
- [lipopolysaccharide, Escherichia coli O111 B4 affects reactive oxygen species metabolic process] which results in increased abundance of Reactive Oxygen Species, in RAW 264.7 Cells, Intracellular Space (PMID 36577154)
- [lipopolysaccharide, Escherichia coli O111 B4 co-treated with Imiquimod] affects reactive oxygen species metabolic process, in Bone Marrow, Macrophages, Cells, Cultured (PMID 36577999)
- [[lipopolysaccharide, Escherichia coli O111 B4 co-treated with Imiquimod] affects reactive oxygen species metabolic process] which results in increased abundance of Reactive Oxygen Species, in Bone Marrow, Macrophages, Cells, Cultured (PMID 36577999)
- lipopolysaccharide, Escherichia coli O111 B4 results in increased reactive oxygen species metabolic process, in Microglia, Cell Line, Transformed (PMID 24070585)
- lipopolysaccharide, Escherichia coli O111 B4 results in increased reactive oxygen species metabolic process, in Microglia, Cells, Cultured (PMID 24070585)
- lipopolysaccharide, Escherichia coli O111 B4 results in increased reactive oxygen species metabolic process, in RAW 264.7 Cells (PMID 38764152)
- [lipopolysaccharide, Escherichia coli O111 B4 results in increased reactive oxygen species metabolic process] which results in increased abundance of Reactive Oxygen Species, in RAW 264.7 Cells (PMID 38764152)
- nuciferine inhibits the reaction [[lipopolysaccharide, Escherichia coli O111 B4 affects reactive oxygen species metabolic process] which results in increased abundance of Reactive Oxygen Species], in RAW 264.7 Cells, Intracellular Space (PMID 36577154)
- [Ovalbumin co-treated with lipopolysaccharide, Escherichia coli O111 B4] affects reactive oxygen species metabolic process, in Lung (PMID 34998855)
- [[Ovalbumin co-treated with lipopolysaccharide, Escherichia coli O111 B4] affects reactive oxygen species metabolic process] which results in increased abundance of Reactive Oxygen Species, in Lung (PMID 34998855)
- [Tetrodotoxin co-treated with cariporide] inhibits the reaction [lipopolysaccharide, Escherichia coli O111 B4 results in increased reactive oxygen species metabolic process], in Microglia, Cell Line, Transformed (PMID 24070585)
- [Tetrodotoxin co-treated with cariporide] inhibits the reaction [lipopolysaccharide, Escherichia coli O111 B4 results in increased reactive oxygen species metabolic process], in Microglia, Cells, Cultured (PMID 24070585)
- Tetrodotoxin inhibits the reaction [lipopolysaccharide, Escherichia coli O111 B4 results in increased reactive oxygen species metabolic process], in Microglia, Cell Line, Transformed (PMID 24070585)
- Tetrodotoxin inhibits the reaction [lipopolysaccharide, Escherichia coli O111 B4 results in increased reactive oxygen species metabolic process], in Microglia, Cells, Cultured (PMID 24070585)
- lipopolysaccharide, Escherichia coli O111 B4 results in increased receptor internalization, in RAW 264.7 Cells (PMID 22341560)
- [lipopolysaccharide, Escherichia coli O111 B4 results in increased receptor internalization] which affects the localization of TLR4 protein, in RAW 264.7 Cells (PMID 22341560)
- monodansylcadaverine inhibits the reaction [lipopolysaccharide, Escherichia coli O111 B4 results in increased receptor internalization], in RAW 264.7 Cells (PMID 22341560)
- monodansylcadaverine inhibits the reaction [[lipopolysaccharide, Escherichia coli O111 B4 results in increased receptor internalization] which affects the localization of TLR4 protein], in RAW 264.7 Cells (PMID 22341560)
- N'-(3,4-dihydroxybenzylidene)-3-hydroxy-2-naphthahydrazide inhibits the reaction [lipopolysaccharide, Escherichia coli O111 B4 results in increased receptor internalization], in RAW 264.7 Cells (PMID 22341560)
- N'-(3,4-dihydroxybenzylidene)-3-hydroxy-2-naphthahydrazide inhibits the reaction [[lipopolysaccharide, Escherichia coli O111 B4 results in increased receptor internalization] which affects the localization of TLR4 protein], in RAW 264.7 Cells (PMID 22341560)
- [lipopolysaccharide, Escherichia coli O111 B4 co-treated with Galactose] affects regulation of JUN kinase activity (PMID 23535186)
- scoparone inhibits the reaction [[Galactose co-treated with lipopolysaccharide, Escherichia coli O111 B4] affects regulation of JUN kinase activity] (PMID 23535186)
- dimethylglycine inhibits the reaction [lipopolysaccharide, Escherichia coli O111 B4 affects regulation of mitochondrial membrane potential], in Liver, Mitochondria (PMID 27171376)
- lipopolysaccharide, Escherichia coli O111 B4 affects regulation of mitochondrial membrane potential, in Liver, Mitochondria (PMID 27171376)
- BX795 inhibits the reaction [lipopolysaccharide, Escherichia coli O111 B4 affects regulation of prostaglandin biosynthetic process], in Macrophages, Cell Line, Tumor (PMID 23178662)
- Drugs, Chinese Herbal inhibits the reaction [lipopolysaccharide, Escherichia coli O111 B4 affects regulation of prostaglandin biosynthetic process], in Macrophages, Cell Line, Tumor (PMID 23178662)
- lipopolysaccharide, Escherichia coli O111 B4 affects regulation of prostaglandin biosynthetic process, in Macrophages, Cell Line, Tumor (PMID 23178662)
- aspalathin inhibits the reaction [lipopolysaccharide, Escherichia coli O111 B4 affects regulation of vascular permeability], in Peritoneal Cavity (PMID 25655391)
- lipopolysaccharide, Escherichia coli O111 B4 affects regulation of vascular permeability, in Peritoneal Cavity (PMID 25655391)
- nothofagin inhibits the reaction [lipopolysaccharide, Escherichia coli O111 B4 affects regulation of vascular permeability], in Peritoneal Cavity (PMID 25655391)
- cariporide inhibits the reaction [lipopolysaccharide, Escherichia coli O111 B4 results in increased sodium ion import across plasma membrane], in Microglia, Cell Line, Transformed (PMID 24070585)
- cariporide inhibits the reaction [lipopolysaccharide, Escherichia coli O111 B4 results in increased sodium ion import across plasma membrane], in Microglia, Cells, Cultured (PMID 24070585)
- lipopolysaccharide, Escherichia coli O111 B4 results in increased sodium ion import across plasma membrane, in Microglia, Cell Line, Transformed (PMID 24070585)
- lipopolysaccharide, Escherichia coli O111 B4 results in increased sodium ion import across plasma membrane, in Microglia, Cells, Cultured (PMID 24070585)
- Tetrodotoxin affects the reaction [lipopolysaccharide, Escherichia coli O111 B4 results in increased sodium ion import across plasma membrane], in Microglia, Cell Line, Transformed (PMID 24070585)
- Tetrodotoxin affects the reaction [lipopolysaccharide, Escherichia coli O111 B4 results in increased sodium ion import across plasma membrane], in Microglia, Cells, Cultured (PMID 24070585)
- lipopolysaccharide, Escherichia coli O111 B4 affects steroid metabolic process, in Colon (PMID 38729284)
- [lipopolysaccharide, Escherichia coli O111 B4 affects steroid metabolic process] which results in increased abundance of cimicifugoside analog, in Colon (PMID 38729284)
- [lipopolysaccharide, Escherichia coli O111 B4 affects steroid metabolic process] which results in increased abundance of dioscin, in Colon (PMID 38729284)
- [lipopolysaccharide, Escherichia coli O111 B4 affects steroid metabolic process] which results in increased abundance of gamabufotalin, in Colon (PMID 38729284)
- Dextromethorphan inhibits the reaction [lipopolysaccharide, Escherichia coli O111 B4 results in increased superoxide anion generation], in Kupffer Cells, Cells, Cultured (PMID 30822415)
- lipopolysaccharide, Escherichia coli O111 B4 results in increased superoxide anion generation, in Kupffer Cells, Cells, Cultured (PMID 30822415)
- alkannin inhibits the reaction [lipopolysaccharide, Escherichia coli O111 B4 results in decreased superoxide dismutase activity], in Lung (PMID 30924981)
- Dexamethasone inhibits the reaction [lipopolysaccharide, Escherichia coli O111 B4 results in decreased superoxide dismutase activity], in Lung (PMID 30924981)
- fasudil inhibits the reaction [lipopolysaccharide, Escherichia coli O111 B4 results in decreased superoxide dismutase activity], in Lung (PMID 30924981)
- [Galactosamine co-treated with lipopolysaccharide, Escherichia coli O111 B4] results in decreased superoxide dismutase activity, in Liver (PMID 28125915)
- kaempferol inhibits the reaction [lipopolysaccharide, Escherichia coli O111 B4 results in decreased superoxide dismutase activity], in Lung (PMID 38823539)
- lipopolysaccharide, Escherichia coli O111 B4 results in decreased superoxide dismutase activity, in Lung (PMID 25234611, 30924981, 38823539)
- nilotinib inhibits the reaction [[Galactosamine co-treated with lipopolysaccharide, Escherichia coli O111 B4] results in decreased superoxide dismutase activity], in Liver (PMID 28125915)
- Resveratrol inhibits the reaction [lipopolysaccharide, Escherichia coli O111 B4 results in decreased superoxide dismutase activity], in Lung (PMID 25234611)
- lipopolysaccharide, Escherichia coli O111 B4 results in decreased T cell homeostasis, in Blood, Natural Killer T-Cells (PMID 34717031)
- lipopolysaccharide, Escherichia coli O111 B4 results in decreased T cell homeostasis, in Blood, CD4-Positive T-Lymphocytes (PMID 34717031)
- lipopolysaccharide, Escherichia coli O111 B4 results in decreased T cell homeostasis, in Blood, CD8-Positive T-Lymphocytes (PMID 34717031)
- Vinyl Chloride promotes the reaction [lipopolysaccharide, Escherichia coli O111 B4 results in decreased T cell homeostasis], in Blood, Natural Killer T-Cells (PMID 34717031)
- Chloroquine inhibits the reaction [lipopolysaccharide, Escherichia coli O111 B4 results in increased Toll-like receptor 4 binding], in RAW 264.7 Cells (PMID 22341560)
- lipopolysaccharide, Escherichia coli O111 B4 results in increased Toll-like receptor 4 binding, in RAW 264.7 Cells (PMID 22341560)
- [Galactose co-treated with lipopolysaccharide, Escherichia coli O111 B4] affects TRIF-dependent toll-like receptor signaling pathway, in Liver (PMID 23535186)
- scoparone inhibits the reaction [[Galactose co-treated with lipopolysaccharide, Escherichia coli O111 B4] affects TRIF-dependent toll-like receptor signaling pathway], in Liver (PMID 23535186)
- lipopolysaccharide, Escherichia coli O111 B4 affects vitamin K metabolic process, in Colon (PMID 38729284)
- [lipopolysaccharide, Escherichia coli O111 B4 affects vitamin K metabolic process] which results in increased abundance of menatetrenone, in Colon (PMID 38729284)
- [Dexamethasone co-treated with Curcumin] inhibits the reaction [[[Ovalbumin co-treated with lipopolysaccharide, Escherichia coli O111 B4] affects xenobiotic transport] which results in increased transport of Propidium], in Lung (PMID 34998855)
- [Ovalbumin co-treated with lipopolysaccharide, Escherichia coli O111 B4] affects xenobiotic transport, in Lung (PMID 34998855)
- [[Ovalbumin co-treated with lipopolysaccharide, Escherichia coli O111 B4] affects xenobiotic transport] which results in increased transport of Propidium, in Lung (PMID 34998855)
